# Gcgr
Organism: Mus musculus
Protein name: Glucagon receptor

Ligands in cell-cell communication lists:
1. Gcg (Pro-glucagon): listed by Baccin 2020, Cain 2020, CellChatDB v2, CellTalkDB, ConnectomeDB2025, NicheNet v1, OmniPath ligrecextra, Skelly 2018, Yuzwa 2016; GCG signalling; secreted signaling; KEGG: mmu04080; inferred from the human pair; stimulation; secreted ligand; curators' verdict: not expressed; PMID 12529935, 23863937, 4305077, 8382034, 32193322, 22863277
2. Gnas (Protein ALEX): listed by Baccin 2020, Cain 2020, CellTalkDB, LIANA mouse consensus, OmniPath ligrecextra, Skelly 2018; secreted ligand; curators' verdict: not expressed; PMID 1908089, 32371397, 32732395, 37001505, 35217653, 37549266, 32193322
3. Adcyap1 (Pituitary adenylate cyclase-activating polypeptide): listed by NicheNet v1; predicted
4. Adm (Pro-adrenomedullin): listed by NicheNet v1; predicted
5. Adm2 (Protein ADM2): listed by NicheNet v1; predicted
6. Agt (Angiotensinogen): listed by NicheNet v1; predicted
7. Anxa1 (Annexin A1): listed by NicheNet v1; predicted
8. App (Amyloid-beta precursor protein): listed by NicheNet v1; predicted
9. Avp (Vasopressin-neurophysin 2-copeptin): listed by NicheNet v1; predicted
10. Calca (Calcitonin gene-related peptide 1): listed by NicheNet v1; predicted
11. Calcb (Calcitonin gene-related peptide 2): listed by NicheNet v1; predicted
12. Cck (Cholecystokinin): listed by NicheNet v1; predicted
13. Cga (Glycoprotein hormones alpha chain): listed by NicheNet v1; predicted
14. Crh (Corticotropin-releasing hormone): listed by NicheNet v1; predicted
15. Edn1 (Endothelin-1): listed by NicheNet v1; predicted
16. Edn2 (Endothelin-2): listed by NicheNet v1; predicted
17. Edn3 (Endothelin-3): listed by NicheNet v1; predicted
18. F2 (Prothrombin): listed by NicheNet v1; predicted
19. Fshb (Follitropin subunit beta): listed by NicheNet v1; predicted
20. Gast (Gastrin): listed by NicheNet v1; predicted
21. Ghrh (Somatoliberin): listed by NicheNet v1; predicted
22. Ghrl (Appetite-regulating hormone): listed by NicheNet v1; predicted
23. Gip (Gastric inhibitory polypeptide): listed by NicheNet v1; predicted
24. Gnrh1 (Progonadoliberin-1): listed by NicheNet v1; predicted
25. Grp (Gastrin-releasing peptide): listed by NicheNet v1; predicted
26. Hcrt (Hypocretin neuropeptide precursor): listed by NicheNet v1; predicted
27. Iapp (Islet amyloid polypeptide): listed by NicheNet v1; predicted
28. Insl3 (Insulin-like 3): listed by NicheNet v1; predicted
29. Kiss1 (Metastasis-suppressor KiSS-1): listed by NicheNet v1; predicted
30. Kng1 (Kininogen-1): listed by NicheNet v1; predicted
31. Lhb (Lutropin subunit beta): listed by NicheNet v1; predicted
32. Nmb (Neuromedin-B): listed by NicheNet v1; predicted
33. Nms (Neuromedin-S): listed by NicheNet v1; predicted
34. Nmu (Neuromedin-U): listed by NicheNet v1; predicted
35. Npff (Pro-FMRFamide-related neuropeptide FF): listed by NicheNet v1; predicted
36. Nps (Neuropeptide S): listed by NicheNet v1; predicted
37. Nts (Neurotensin/neuromedin N): listed by NicheNet v1; predicted
38. Oxt (Oxytocin-neurophysin 1): listed by NicheNet v1; predicted
39. Pmch (Pro-MCH): listed by NicheNet v1; predicted
40. Pomc (Pro-opiomelanocortin): listed by NicheNet v1; predicted
41. Prok1 (Prokineticin-1): listed by NicheNet v1; predicted
42. Prok2 (Prokineticin-2): listed by NicheNet v1; predicted
43. Pth (Parathyroid hormone): listed by NicheNet v1; predicted
44. Pth2 (Tuberoinfundibular peptide of 39 residues): listed by NicheNet v1; predicted
45. Pthlh (Parathyroid hormone-related protein): listed by NicheNet v1; predicted
46. Qrfp (Orexigenic neuropeptide QRFP): listed by NicheNet v1; predicted
47. Rln1 (Prorelaxin 1): listed by NicheNet v1; predicted
48. Rln3 (Relaxin-3): listed by NicheNet v1; predicted
49. Saa1 (Serum amyloid A-1 protein): listed by NicheNet v1; predicted
50. Sct (Secretin): listed by NicheNet v1; predicted
51. Tac1 (Protachykinin-1): listed by NicheNet v1; predicted
52. Tac2: listed by NicheNet v1; predicted
53. Trh (Pro-thyrotropin-releasing hormone): listed by NicheNet v1; predicted
54. Tshb (Thyrotropin subunit beta): listed by NicheNet v1; predicted
55. Uts2 (Urotensin-2): listed by NicheNet v1; predicted
56. Uts2b (Urotensin-2B): listed by NicheNet v1; predicted
57. Vip (VIP peptides): listed by NicheNet v1; predicted
58. Xcl1 (Lymphotactin): listed by NicheNet v1; predicted